isoprene biosynthesis II (engineered)

Source: MetaCyc pathway diagram

Identifier: PWY-7391

Processes:
1. 2 acetyl-CoA <=> acetoacetyl-CoA + coenzyme A
   catalysed by: BktB; PhaA; cytosolic acetyl-CoA acetyltransferase; acetoacetyl-CoA thiolase; Thl (inhibited by ATP, iodoacetamide, butanoyl-CoA, coenzyme A, 5,5'-dithio-bis-2-nitrobenzoate); acetyl-CoA C-acetyltransferase; MvaE (inhibited by coenzyme A); acetyl-CoA acetyltransferase; AtoB (inhibited by acetoacetyl-CoA); mitochondrial acetyl-CoA acetyltransferase (needs or is activated by Na+ [mitochondrial matrix], K+ [mitochondrial matrix]); Erg10; PhbA
2. acetoacetyl-CoA + acetyl-CoA + H2O => H+ + HMG-CoA + coenzyme A
   catalysed by: hydroxymethyl glutaryl-CoA synthase; mitochondrial hydroxymethylglutaryl-CoA synthase; hydroxymethylglutaryl CoA synthase; hydroxymethylglutaryl-CoA synthase; MvaS
3. 2 H+ + HMG-CoA + 2 NADPH <=> coenzyme A + (R)-mevalonate + 2 NADP+
   catalysed by: 3-hydroxy-3-methylglutaryl-coenzyme A reductase (inhibited by cholesterol [endoplasmic reticulum membrane]); MvaE (inhibited by fluvastatin); Hmg2 [membrane] (inhibited by ergosterol [membrane]); HmgA; Hmg1 [membrane] (inhibited by ergosterol [membrane]); 3-hydroxy-3-methylglutaryl coenzyme A reductase
4. ATP + (R)-mevalonate <=> (R)-mevalonate 5-phosphate + ADP + H+
   catalysed by: Mvk; mevalonate kinase; Erg12; mevalonate kinase (needs or is activated by (2E,6E)-farnesyl diphosphate) (inhibited by geranyl diphosphate)
5. ATP + (R)-mevalonate 5-phosphate <=> (R)-mevalonate diphosphate + ADP
   catalysed by: Erg8 [cytoplasm]; phosphomevalonate kinase; PMKASE [peroxisomal matrix]
6. ATP + (R)-mevalonate diphosphate => CO2 + ADP + IPP + phosphate
   catalysed by: diphosphomevalonate decarboxylase (inhibited by diphosphoglycolyl proline); mevalonate diphosphate decarboxylase; Erg19
7. IPP <=> DMAPP
   catalysed by: isopentenyl pyrophosphate isomerase [chromoplast]; Idi1 [cytoplasm]; Fni; isopentenyl-diphosphate delta-isomerase 1 [peroxisome] (needs or is activated by Mg2+ [peroxisome]); isopentenyl diphosphate isomerase; Idi (needs or is activated by Mg2+, Zn2+) (inhibited by iodoacetamide, bromohydrin of isopentenyl pyrophosphate); isopentenyl-diphosphate delta-isomerase 2 [peroxisome]
8. DMAPP => diphosphate + isoprene
   catalysed by: isoprene synthase
